Operon: cdd
Species: Escherichia coli K-12 MG1655
Database: RegulonDB 14.5
Location: 2231844-2232728, forward strand
Promoter sequences: the transcription start is the capital letter

Genes in order:
1. cdd (b2143): cytidine/deoxycytidine deaminase

Transcription units:
- cdd, from promoter cddp (sigma70), start -25 from cdd, sequence gcataattaatgagattcagatcacatataaagccacaacgggttcgtaaactgttatccCattacatgattatgaggcaa; activated by CRP-cyclic-AMP; repressed by NsrR, CytR, CRP-cyclic-AMP. Weak evidence, PMID 9155036, 20000490, 2170326, 1962841, 8969182, 9466254, 1649947, 1327747, 10347150, 12391883, 10766824.
